Reaction: Periplasmic O antigen group O:59 polysaccharide with a long chain length (25 repeat units) (MNXM1092386) + 24 undecaprenyl diphosphate (MNXM1364680) = 25 Periplasmic O antigen group O:59 repeat unit on undecaprenyl diphosphate carrier (MNXM1094379)
Not balanced or not checked.
Compounds:
- Periplasmic O antigen group O:59 polysaccharide with a long chain length (25 repeat units) (MNXM1092386; biggM:OA59__L)
- undecaprenyl diphosphate (MNXM1364680; chebi:53042), C55H92O7P2, charge 0, SMILES CC(C)=CCCC(C)=CCCC(C)=CCCC(C)=CCCC(C)=CCCC(C)=CCCC(C)=CCCC(C)=CCCC(C)=CCCC(C)=CCCC(C)=CCOP(=O)(O)OP(=O)(O)O
- Periplasmic O antigen group O:59 repeat unit on undecaprenyl diphosphate carrier (MNXM1094379; biggM:udcdpglcnac_a1_3_rmn_a1_4_glcnac_b1_3_gal)

The same reaction in each source database:
- BiGG: 24 Undecaprenyl diphosphate + Periplasmic O antigen group O:59 polysaccharide with a long chain length (25 repeat units) = 25 Periplasmic O antigen group O:59 repeat unit on undecaprenyl diphosphate carrier

Names: O-antigen group O:59 polymerase yielding a long O antigen chain length (25 repeat units)

Source identifiers: BiGG OA59PL
MetaNetX MNXR160059
